ADP-L-glycero-beta-D-manno-heptose biosynthesis in Streptomyces coelicolor (strain ATCC BAA-471 / A3(2) / M145)

Class: Nucleotide-sugar biosynthesis

Sub-pathway: ADP-L-glycero-beta-D-manno-heptose from D-glycero-beta-D-manno-heptose 7-phosphate
Step 1 of 4: Bifunctional protein HldE, gene hldE (SCO6187), UniProt Q9Z5B5, EC 2.7.1.167, 2.7.7.70
  D-glycero-beta-D-manno-heptose 7-phosphate + ATP = D-glycero-beta-D-manno-heptose 1,7-bisphosphate + ADP + H(+) [RHEA:27473]
  D-glycero-beta-D-manno-heptose 1-phosphate + ATP + H(+) = ADP-D-glycero-beta-D-manno-heptose + diphosphate [RHEA:27465]
  Evidence for the pathway: by sequence model
Step 3 of 4: Bifunctional protein HldE, gene hldE (SCO6187), UniProt Q9Z5B5, EC 2.7.1.167, 2.7.7.70
  D-glycero-beta-D-manno-heptose 7-phosphate + ATP = D-glycero-beta-D-manno-heptose 1,7-bisphosphate + ADP + H(+) [RHEA:27473]
  D-glycero-beta-D-manno-heptose 1-phosphate + ATP + H(+) = ADP-D-glycero-beta-D-manno-heptose + diphosphate [RHEA:27465]
  Function: Catalyzes the phosphorylation of D-glycero-D-manno-heptose 7-phosphate at the C-1 position to selectively form D-glycero-beta-D-manno-heptose-1,7-bisphosphate.
  Function: Catalyzes the ADP transfer from ATP to D-glycero-beta-D-manno-heptose 1-phosphate, yielding ADP-D-glycero-beta-D-manno-heptose.
  Evidence for the pathway: by sequence model
